Pathway figure: The ubiquitin system
Paper: Regulation of the Hippo signaling pathway by ubiquitin modification. Youngeun Kim, et al. BMB Rep. 2018 Mar;51(3):143-150. PMC5882221, F1
Candidate Homo sapiens genes, from OCR of the figure and alias matching: KRR1, MFAP1, TNFAIP3

Caption: The ubiquitin system. (A) Ubiquitin is activated by a ubiquitin-activating enzyme (E1) and transferred to a ubiquitin-conjugating enzyme (E2). E3 ligase binds target substrate and coordinates the covalent attachment of ubiquitin. Target proteins may be mono-ubiquitinated or, as in this example, poly-ubiquitinated. (B) The HECT E3 ligase acts as an acceptor of ubiquitin from E2 enzyme. Ubiquitin is then transferred to a specific Lys residue in the substrate. Conversely, RING E3 ligase acts as scaffold by facilitating interaction between E2 and substrate. These E3s can be a single chain or as large multiprotein complexes. (C) Generation of free ubiquitin from the precursors is a key function of deubiquitinases (DUBs). DUBs have a crucial role in maintaining ubiquitin homeostasis and preventing degradation of ubiquitin together with substrates of the proteasomal or lysosomal pathways (recycling of ubiquitin) (upper left panel). DUB-E3 interactions can rescue E3s or common substrates from degradation, or remove a non-degradative ubiquitin signal (upper right and lower left panels). The A20 combines DUB activity with E3 activity in one single polypeptide chain to modulate the ubiquitination status of key adaptors in NF-κB signaling (lower right panel). E3 ligase and DUB activity is indicated with black arrows and red arrows, respectively.
